Protein: RIPK2 (receptor interacting serine/threonine kinase 2)
Species: Homo sapiens
Database: PhosphoSitePlus regulatory sites
Protein type: EC 2.7.10.2; EC 2.7.11.1; KINASE; Kinase, protein; Protein kinase, Ser/Thr (non-receptor); Protein kinase, TKL; Protein kinase, tyrosine (non-receptor)
UniProt: O43353

Modified sites with a known effect (3):
- S176 phosphorylation: KWRMMSLsQSRSSKS | domain PK_Tyr_Ser-Thr | function: enzymatic activity, induced | process: transcription, inhibited; signaling pathway regulation | note: inhibits riposome formation | PMID 16824733; 31350258
- K209 ubiquitylation: QKSRASIkHDIYSYA | domain PK_Tyr_Ser-Thr | function: molecular association, regulation | process: signaling pathway regulation | protein binding: TAK1 (induced); TAB2 (induced); XIAP (disrupted); TAB1 (induced); IKKG (induced) | note: mutagenesis of K209  blocks RIPK2 ubiquitination and inflammatory signaling by displacing XIAP; authors did not detect ubiquitination of RIPK2 K209 during NOD2 signaling; regulation Nod1-Nod2 and RIPK2 polyubiquitylation-mediated NF-kB activation and secretion of chemokines | PMID 18079694; 32954645
- Y474 phosphorylation: DLIMKEDyELVSTKP | domain CARD | function: protein degradation; molecular association, regulation; ubiquitination; enzymatic activity, induced | process: transcription, induced; signaling pathway regulation | protein binding: NOD1 (induced); NOD2 (induced) | note: influences FCgammaRIII/FcgammaRIIB signaling (ROS production); induces riposome formation, reduces XIAP levels | PMID 21123652; 24958724; 31113864; 31350258
